Reaction class: C2x-C6a:N2x+*+*-*+O6a+O6a:C1x-C1b; N2x-N1a:C2x-*:C1y-C1c
KEGG reaction class RC00216 (atom-type changes at the reaction centre, the different atoms and the matched atoms)

## Substrate-product pairs
* L-Glutamate / (S)-1-Pyrroline-5-carboxylate
* (S)-2,3,4,5-Tetrahydropyridine-2-carboxylate / L-2-Aminoadipate

## Reactions
* (S)-1-Pyrroline-5-carboxylate + NAD+ + 2 H2O <=> L-Glutamate + NADH + H+ (R00707)
* (S)-1-Pyrroline-5-carboxylate + NADP+ + 2 H2O <=> L-Glutamate + NADPH + H+ (R00708)
* (S)-2,3,4,5-Tetrahydropyridine-2-carboxylate + NAD+ + 2 H2O <=> L-2-Aminoadipate + NADH + H+ (R11231)
* (S)-2,3,4,5-Tetrahydropyridine-2-carboxylate + NADP+ + 2 H2O <=> L-2-Aminoadipate + NADPH + H+ (R11232)

## Pathways
* Alanine, aspartate and glutamate metabolism (rn00250)

## Orthologs
* 1-pyrroline-5-carboxylate dehydrogenase [EC:1.2.1.88] (K00294)
* RHH-type transcriptional regulator, proline utilization regulon repressor / proline dehydrogenase / delta 1-pyrroline-5-carboxylate dehydrogenase [EC:1.5.5.2 1.2.1.88] (K13821)
